Pathway: nitrate reduction (assimilation)
Organism: Escherichia coli O6:K15:H31 (strain 536 / UPEC)

Class: Nitrogen metabolism

Member: Cytochrome c-552, gene nrfA (ECP_4303), UniProt Q0T9X8, EC 1.7.2.2
  6 Fe(III)-[cytochrome c] + NH4(+) + 2 H2O = 6 Fe(II)-[cytochrome c] + nitrite + 8 H(+) [RHEA:13089]
  Cofactors: Ca(2+), heme c
  Location: Periplasm
  Function: Catalyzes the reduction of nitrite to ammonia, consuming six electrons in the process.
  Evidence for the pathway: by sequence model
